EGF-EGFR-RAS-ERK signaling pathway
KEGG network element N00001, Homo sapiens
Type: Reference

Definition
EGF -> EGFR -> GRB2 -> SOS -> RAS -> RAF -> MEK -> ERK -> CCND1

Steps
1) EGF activates EGFR.
2) EGFR activates GRB2.
3) GRB2 activates SOS (SOS1, SOS2).
4) SOS activates RAS (HRAS, KRAS, NRAS).
5) RAS activates RAF (ARAF, BRAF, RAF1).
6) RAF activates MEK (MAP2K1, MAP2K2).
7) MEK activates ERK (MAPK1, MAPK3).
8) ERK activates CCND1.

Genes
  EGF; epidermal growth factor (GeneID 1950)
  EGFR; epidermal growth factor receptor (GeneID 1956)
  GRB2; growth factor receptor bound protein 2 (GeneID 2885)
  SOS1; SOS Ras/Rac guanine nucleotide exchange factor 1 (GeneID 6654)
  SOS2; SOS Ras/Rho guanine nucleotide exchange factor 2 (GeneID 6655)
  HRAS; HRas proto-oncogene, GTPase (GeneID 3265)
  KRAS; KRAS proto-oncogene, GTPase (GeneID 3845)
  NRAS; NRAS proto-oncogene, GTPase (GeneID 4893)
  ARAF; A-Raf proto-oncogene, serine/threonine kinase (GeneID 369)
  BRAF; B-Raf proto-oncogene, serine/threonine kinase (GeneID 673)
  RAF1; Raf-1 proto-oncogene, serine/threonine kinase (GeneID 5894)
  MAP2K1; mitogen-activated protein kinase kinase 1 (GeneID 5604)
  MAP2K2; mitogen-activated protein kinase kinase 2 (GeneID 5605)
  MAPK1; mitogen-activated protein kinase 1 (GeneID 5594)
  MAPK3; mitogen-activated protein kinase 3 (GeneID 5595)
  CCND1; cyclin D1 (GeneID 595)

Network maps
  Colorectal cancer (nt06260)
  Hepatocellular carcinoma (nt06263)
  Bladder cancer (nt06265)
  Non-small cell lung cancer (nt06266)
  Melanoma (nt06268)
  Breast cancer (nt06270)
  Endometrial cancer (nt06271)
  Glioma (nt06273)
  Thyroid cancer (nt06274)
  Chronic myeloid leukemia (nt06276)
  ERK signaling (cancer) (nt06210)
  Hepatitis B virus (HBV) (nt06162)
  Hepatitis C virus (HCV) (nt06163)
  Influenza A virus (IAV) (nt06170)
  Human cytomegalovirus (HCMV) (nt06167)
  Human papillomavirus (HPV) (nt06166)

Pathways
  MAPK signaling pathway (hsa04010)

References
  Molina JR and Adjei AA. The Ras/Raf/MAPK pathway. J Thorac Oncol 1:7-9 (2006) doi:10.1016/S1556-0864(15)31506-9
  Zhao Y and Adjei AA. The clinical development of MEK inhibitors. Nat Rev Clin Oncol 11:385-400 (2014) doi:10.1038/nrclinonc.2014.83
  Fremin C and Meloche S. From basic research to clinical development of MEK1/2 inhibitors for cancer therapy. J Hematol Oncol 3:8 (2010) doi:10.1186/1756-8722-3-8
